Therapeutic potential of necroptosis in post-TBI cognitive impairment
Regulated Cell Death in Traumatic Brain Injury: Investigating Mechanisms Contributing to Cognitive Impairment. Yu Xia, et al. Cells. 2025 Dec;14(23). PMC12690988, F2

Therapeutic potential of necroptosis in post-TBI cognitive impairment. Necroptosis is mediated through RIPK1/RIPK3/MLKL activation, resulting in MLKL oligomerization, leading to necroptosis. Key pharmacological interventions targeting this pathway include: direct necroptosis inhibitors, Nec-1; and upstream pathway regulators (2-BFI: suppresses RIPK1/RIPK3/MLKL expression; CHMP4B: blocks RIPK3 activation). These strategies attenuate neuronal death and improve cognitive function after TBI

Automatic matches of the figure's words to Homo sapiens gene names (unchecked): RIPK1, CHMP4B, RIPK3, MLKL
